MNXR109462: toluene-4-sulfonate,NADH:oxygen oxidoreductase (3,4-hydroxylating, sulfite-forming)

Reaction: NADH + toluene-4-sulfonate + O2 = sulfite + NAD(+) + 4-methylcatechol
Mass and charge balanced.
EC numbers: 1.14.12; 1.14.12.-; 1.14.12.14 (2-aminobenzenesulfonate 2,3-dioxygenase)

The same reaction in each source database:
- KEGG R05294 (toluene-4-sulfonate,NADH:oxygen oxidoreductase (3,4-hydroxylating, sulfite-forming)): Toluene-4-sulfonate + Oxygen + NADH + H+ <=> 4-Methylcatechol + Sulfite + NAD+
- MetaCyc TSDOSALCAL-RXN: 4-toluenesulfonate + NADH + dioxygen => sulfite + 4-methylcatechol + NAD+
- ModelSEED rxn03606 (toluene-4-sulfonate,NADH:oxygen oxidoreductase (3,4-hydroxylating, sulfite-forming); R05294): NADH + O2 + H+ + Tosylate = NAD + Sulfite + 4-Methylcatechol
